A drug

Properties:
- Formula: C29H33FO8
- Exact mass: 528.2159
- Mol weight: 528.5659

Efficacy:
- Anti-inflammatory, Glucocorticoid receptor agonist

Targets:
- NR3C1 (GR)

Pathways of the targets:
- Neuroactive ligand-receptor interaction (hsa04080)

Metabolism:
- Enzyme: CYP3A4

Interactions:
- CYP induction: CYP3A4

Class:
- Anti-inflammatory
- DG01955  Corticosteroid
- DG02068  Glucocorticoid
- Metabolizing enzyme substrate
- DG01633  CYP3A/CYP3A4 substrate
- DG02913  CYP3A4 substrate
- Metabolizing enzyme inducer
- DG02853  CYP3A/CYP3A4 inducer
- DG01635  CYP3A4 inducer

This drug is Dexamethasone acefurate (USAN/INN).
KEGG drug D02591

Classification:
- Anatomical Therapeutic Chemical (ATC) classification > A ALIMENTARY TRACT AND METABOLISM > A01 STOMATOLOGICAL PREPARATIONS > A01A STOMATOLOGICAL PREPARATIONS > A01AC Corticosteroids for local oral treatment > A01AC02 Dexamethasone
- Anatomical Therapeutic Chemical (ATC) classification > C CARDIOVASCULAR SYSTEM > C05 VASOPROTECTIVES > C05A AGENTS FOR TREATMENT OF HEMORRHOIDS AND ANAL FISSURES FOR TOPICAL USE > C05AA Corticosteroids > C05AA09 Dexamethasone
- Anatomical Therapeutic Chemical (ATC) classification > D DERMATOLOGICALS > D07 CORTICOSTEROIDS, DERMATOLOGICAL PREPARATIONS > D07A CORTICOSTEROIDS, PLAIN > D07AB Corticosteroids, moderately potent (group II) > D07AB19 Dexamethasone
- Anatomical Therapeutic Chemical (ATC) classification > D DERMATOLOGICALS > D07 CORTICOSTEROIDS, DERMATOLOGICAL PREPARATIONS > D07X CORTICOSTEROIDS, OTHER COMBINATIONS > D07XB Corticosteroids, moderately potent, other combinations > D07XB05 Dexamethasone
- Anatomical Therapeutic Chemical (ATC) classification > D DERMATOLOGICALS > D10 ANTI-ACNE PREPARATIONS > D10A ANTI-ACNE PREPARATIONS FOR TOPICAL USE > D10AA Corticosteroids, combinations for treatment of acne > D10AA03 Dexamethasone
- Anatomical Therapeutic Chemical (ATC) classification > H SYSTEMIC HORMONAL PREPARATIONS, EXCL. SEX HORMONES AND INSULINS > H02 CORTICOSTEROIDS FOR SYSTEMIC USE > H02A CORTICOSTEROIDS FOR SYSTEMIC USE, PLAIN > H02AB Glucocorticoids > H02AB02 Dexamethasone
- Anatomical Therapeutic Chemical (ATC) classification > R RESPIRATORY SYSTEM > R01 NASAL PREPARATIONS > R01A DECONGESTANTS AND OTHER NASAL PREPARATIONS FOR TOPICAL USE > R01AD Corticosteroids > R01AD03 Dexamethasone
- Anatomical Therapeutic Chemical (ATC) classification > S SENSORY ORGANS > S01 OPHTHALMOLOGICALS > S01B ANTIINFLAMMATORY AGENTS > S01BA Corticosteroids, plain > S01BA01 Dexamethasone
- Anatomical Therapeutic Chemical (ATC) classification > S SENSORY ORGANS > S01 OPHTHALMOLOGICALS > S01C ANTIINFLAMMATORY AGENTS AND ANTIINFECTIVES IN COMBINATION > S01CB Corticosteroids/antiinfectives/mydriatics in combination > S01CB01 Dexamethasone
- Anatomical Therapeutic Chemical (ATC) classification > S SENSORY ORGANS > S02 OTOLOGICALS > S02B CORTICOSTEROIDS > S02BA Corticosteroids > S02BA06 Dexamethasone
- Anatomical Therapeutic Chemical (ATC) classification > S SENSORY ORGANS > S03 OPHTHALMOLOGICAL AND OTOLOGICAL PREPARATIONS > S03B CORTICOSTEROIDS > S03BA Corticosteroids > S03BA01 Dexamethasone
- Drug groups > Anti-inflammatory > DG01955  Corticosteroid > DG02068  Glucocorticoid > DG00011  Dexamethasone
- Drug groups > Metabolizing enzyme substrate > DG01633  CYP3A/CYP3A4 substrate > DG02913  CYP3A4 substrate > DG00011  Dexamethasone
- Drug groups > Metabolizing enzyme inducer > DG02853  CYP3A/CYP3A4 inducer > DG01635  CYP3A4 inducer > DG00011  Dexamethasone
- Target-based classification of drugs > Nuclear receptors > Estrogen like receptors > 3-Ketosteroid receptor > NR3C1 (GR)
- Drug metabolizing enzymes and transporters [br08309.html] > Drug metabolizing enzymes

Comment:
- ATC code: A01AC02 C05AA09 D07AB19 D07XB05 D10AA03 H02AB02 R01AD03 S01BA01 S01CB01 S02BA06 S03BA01
- Chemical structure group: DG00011
- Product (DG00011): D00292<JP/US> D00975<JP/US> D01510<JP> D01615<JP> D01632<JP> D01948<JP> D07073<JP>

Cross-references:
- CAS: 83880-70-0
- PubChem: 17396762
- LigandBox: D02591
